Organism: Homo sapiens

Regulation collected from pathway and interaction resources:
DVL1 (Segment polarity protein dishevelled homolog DVL-1) activates [this gene product] [SignaLink3; PMID 19561074, 23331499]
DVL2 (Segment polarity protein dishevelled homolog DVL-2) activates [this gene product] [SignaLink3; PMID 19561074, 23331499]
FOXP3 (Forkhead box protein P3) regulates transcription of [this gene product] [HTRIdb; PMID 20554955]

Intercellular roles and location: intracellular, plasma membrane, receptor
SignaLink pathways: Receptor tyrosine kinase; WNT

Target: PI4K2B
Identifier: Q8TCG2
Protein name: Phosphatidylinositol 4-kinase type 2-beta